Relations of Homo sapiens TENM1 in Comparative Toxicogenomics Database, through Pathway Commons
This database curates links between chemicals and genes. Its gene-to-gene pairs are inferred by rule, often only because both genes are linked to the same chemical, so the cited papers may not show a direct effect.

TENM1 has its expression controlled by NOG [PMID 27188386].
TENM1 is affected by (+)-catechin [PMID 24763279]; 17alpha-ethynylestradiol [PMID 26865667]; 17beta-hydroxy-5alpha-androstan-3-one [PMID 29581250]; 2,3,7,8-tetrachlorodibenzodioxine [PMID 21296121]; Arsenic Trioxide [PMID 26705709]; CGP 52608 [PMID 28238834]; Heliotrine [PMID 26100227]; N-Nitrosopyrrolidine [PMID 32234424]; O-methyleugenol [PMID 32234424]; Senkirkine [PMID 26100227]; aflatoxin B1 [PMID 30157460]; all-trans-retinoic acid [PMID 21934132]; amphotericin B [PMID 28534445]; benzo[a]pyrene [PMID 27901495, 32234424]; bisphenol A [PMID 31601247]; dioxygen [PMID 24236059]; dorsomorphin [PMID 27188386]; enzalutamide [PMID 29581250]; genistein [PMID 26865667]; methotrexate [PMID 17400583]; nickel atom [PMID 24768652, 25583101]; nitrogen oxide [PMID 28843141]; paracetamol [PMID 29067470]; phenylmercury acetate [PMID 26272509, 27188386]; pyrrolizidine alkaloid [PMID 26100227].
TENM1 is affected by senecionine [PMID 26100227]; trichostatin A [PMID 24935251]; urethane [PMID 28818685]; valproic acid [PMID 17963808, 23179753, 24383497, 24935251, 25979313, 26272509 and 2 more].
TENM1 is in a complex with RORA.